Organism: Arabidopsis thaliana (Mouse-ear cress)

Sub-pathway: nicotinate from nicotinamide
Step 1 of 1: Nicotinamidase 1, gene NIC1 (At2g22570), UniProt Q8S8F9, EC 3.5.1.19
  nicotinamide + H2O = nicotinate + NH4(+) [RHEA:14545] PMID:17335512
  Evidence for the pathway: curator inference
Step 1 of 1: Nicotinamidase 2, gene NIC2 (At5g23230), UniProt Q9FMX7, EC 3.5.1.19
  nicotinamide + H2O = nicotinate + NH4(+) [RHEA:14545] PMID:17587307
  Function: Catalyzes the deamidation of nicotinamide, an early step in the NAD(+) salvage pathway. Prevents the accumulation of intracellular nicotinamide, a known inhibitor of poly(ADP-ribose) polymerases (PARP enzymes). May play a role in the regulation of seed germination potential.
  Evidence for the pathway: curator inference
Step 1 of 1: Nicotinamidase 3, gene NIC3 (At5g23220), UniProt Q9FMX8, EC 3.5.1.19
  nicotinamide + H2O = nicotinate + NH4(+) [RHEA:14545] PMID:17587307
  Function: Catalyzes the deamidation of nicotinamide, an early step in the NAD(+) salvage pathway. Prevents the accumulation of intracellular nicotinamide, a known inhibitor of poly(ADP-ribose) polymerases (PARP enzymes).
  Evidence for the pathway: curator inference

Pathway: nicotinate biosynthesis (cofactor biosynthesis) in Arabidopsis thaliana (Mouse-ear cress).
